Organism: Homo sapiens
Source: CollecTRI2
Regulator class: DNA-binding transcription factor
Content: signed links from curated resources and from text mining of abstracts (ExTRI2); counts in brackets are statements of an increase or a decrease

Activated targets (15):
- GRIN1 (glutamate ionotropic receptor NMDA type subunit 1): ExTRI2 (2 up, 0 down); PMID 20348416, 15584924, 26578866
- BCL6 (BCL6 transcription repressor): ExTRI2; PMID 20615956
- CDH9 (cadherin 9): ExTRI2; PMID 20615956
- POU3F1 (POU class 3 homeobox 1): ExTRI2; PMID 14980385
- RYBP (RING1 and YY1 binding protein): ExTRI2; PMID 30186101
- MDGA1 (MAM domain containing glycosylphosphatidylinositol anchor 1): ExTRI2; PMID 16959869
- RELN (reelin): ExTRI2, TRRUST, Pavlidis2021 (2 up, 0 down); PMID 19165920, 10749215, 16842202, 12087179, 15066269
- VEGFA (vascular endothelial growth factor A): ExTRI2; PMID 23618901
- CD200 (CD200 molecule): ExTRI2; PMID 15584924
- GRIN2B (glutamate ionotropic receptor NMDA type subunit 2B): ExTRI2 (8 up, 0 down); PMID 15584924, 25309323, 15066269, 26578866, 20067577, 16842202, 25600067, 21576927
- F11R (F11 receptor): ExTRI2; PMID 19103189
- IL7R (interleukin 7 receptor): ExTRI2; PMID 15584924
- AUTS2 (activator of transcription and developmental regulator AUTS2): ExTRI2, SIGNOR, NTNU Curated (5 up, 0 down); PMID 20615956, 30186101
- OCLN (occludin): ExTRI2; PMID 19103189
- SERPINE1 (serpin family E member 1): ExTRI2; PMID 27347347

Repressed targets (6):
- BCL11B (BCL11 transcription factor B): ExTRI2; PMID 21228164
- BHLHE22 (basic helix-loop-helix family member e22): ExTRI2; PMID 20615956
- CCR7 (C-C motif chemokine receptor 7): ExTRI2; PMID 20713882
- CDH1 (cadherin 1): ExTRI2; PMID 20713882
- FEZF2 (FEZ family zinc finger 2): ExTRI2, SIGNOR, Pavlidis2021 (0 up, 13 down); PMID 21228164, 21285371, 20615956
- SHANK3 (SH3 and multiple ankyrin repeat domains 3): ExTRI2; PMID 35303947

Targets with no sign in the literature, given a positive sign by the database's default rules (11):
- BAIAP2 (BAR/IMD domain containing adaptor protein 2): ExTRI2; PMID 25600067
- CDH8 (cadherin 8): ExTRI2; PMID 29632360, 26578866, 24441682
- CNTN2 (contactin 2): ExTRI2; PMID 24441682, 26578866
- FOXP2 (forkhead box P2): ExTRI2; PMID 29515369
- KIAA0319 (KIAA0319): ExTRI2; PMID 25600067
- KIF1A (kinesin family member 1A): ExTRI2; PMID 32294447
- NTNG1 (netrin G1): ExTRI2; PMID 26578866, 24441682
- SORCS3 (sortilin related VPS10 domain containing receptor 3): ExTRI2; PMID 29632360
- SOX5 (SRY-box transcription factor 5): ExTRI2; PMID 20615956
- VMA22 (vacuolar ATPase assembly factor VMA22): ExTRI2; PMID 16378758
- WNT7B (Wnt family member 7B): ExTRI2; PMID 32294447

Regulator: TBR1 (T-box brain transcription factor 1)
